# CASK-MINT complex

Organism: Mus musculus
Source: CORUM
Cell line: brain
Purification: coimmunoprecipitation; pull down
Reference: PMID 9753324

The interaction between CASK and Mint1 was resistant to salt concentrations of up to 3 M NaCl, indicating that binding is not purely electrostatic (PMID:9753324).

Subunits (2):
- Apba1 (amyloid beta precursor protein binding family A member 1): Amyloid beta A4 precursor protein-binding family A member 1
- Cask (calcium/calmodulin dependent serine protein kinase): Peripheral plasma membrane protein CASK

Functions: protein complex assembly; synaptic vesicle transport; synaptic vesicle exocytosis
